D-tagatose 6-phosphate degradation in Staphylococcus aureus (strain JH1)

Class: Carbohydrate metabolism

Sub-pathway: D-glyceraldehyde 3-phosphate and glycerone phosphate from D-tagatose 6-phosphate
Step 1 of 2: Tagatose-6-phosphate kinase, gene lacC (SaurJH1_2263), UniProt A6U3S3, EC 2.7.1.144
  D-tagatofuranose 6-phosphate + ATP = D-tagatofuranose 1,6-bisphosphate + ADP + H(+) [RHEA:12420]
  Evidence for the pathway: by sequence model
Step 2 of 2: Tagatose 1,6-diphosphate aldolase, gene lacD (SaurJH1_2262), UniProt A6U3S2, EC 4.1.2.40
  D-tagatofuranose 1,6-bisphosphate = D-glyceraldehyde 3-phosphate + dihydroxyacetone phosphate [RHEA:22948]
  Evidence for the pathway: by sequence model
